L-fucose-protein-serine (cpd27375) in ModelSEED biochemistry

formula C9H16NO6R2, charge 1; SMILES *[NH2+][C@@H](CO[C@@H]1O[C@@H](C)[C@@H](O)[C@@H](O)[C@@H]1O)C(*)=O

Synonyms: 3-O-(alpha-L-fucosyl)-L-seryl residue; a [protein] L-serine-L-fucose; a [protein]-3-O-alpha-L-fucosyl-L-serine; an alpha-L-fucosy-L-seryl-[protein]

MetaCyc L-fucose-protein-serine; ChEBI 189632

Formed in:
- GDP-beta-L-fucose + Protein-Serines <=> GDP + H+ + L-fucose-protein-serine (rxn17570, EC 2.4.1.221)
- GDP-beta-L-fucose + Protein-L-serines <=> GDP + H+ + L-fucose-protein-serine (rxn46155, EC 2.4.1.221)